N-(oxo-5,6-dihydrophenanthridin-2-yl)-N,N-dimethylacetamide hydrochloride
Chlorocebus, Comparative Toxicogenomics Database, MeSH C434926

Effects on cell and tissue processes:
- [3-aminobenzamide co-treated with N-(oxo-5,6-dihydrophenanthridin-2-yl)-N,N-dimethylacetamide hydrochloride] results in decreased cell-cell adhesion, in Vero Cells (PMID 25332845)
- [[3-aminobenzamide co-treated with N-(oxo-5,6-dihydrophenanthridin-2-yl)-N,N-dimethylacetamide hydrochloride] results in decreased cell-cell adhesion] which results in decreased protein poly-ADP-ribosylation, in Vero Cells (PMID 25332845)
- N-(oxo-5,6-dihydrophenanthridin-2-yl)-N,N-dimethylacetamide hydrochloride results in decreased cell-cell adhesion, in Vero Cells (PMID 25332845)
- [3-aminobenzamide co-treated with N-(oxo-5,6-dihydrophenanthridin-2-yl)-N,N-dimethylacetamide hydrochloride] results in decreased protein poly-ADP-ribosylation, in Vero Cells, Adherens Junctions (PMID 25332845)
- N-(oxo-5,6-dihydrophenanthridin-2-yl)-N,N-dimethylacetamide hydrochloride results in decreased protein poly-ADP-ribosylation, in Vero Cells, Adherens Junctions (PMID 25332845)
